Dhx58: innate immunity interactions
Curated in InnateDB. Organism: Mus musculus.

- Complex of 45 interactors (physical association; Oasl1 dna, Irf7 dna, Fgl2 dna, Ccl5 dna, Edil3 dna, Hist1h2bb dna, Il10 dna, Rsad2 dna, Ccrn4l dna, Mx1 dna, Cd72 dna, Ifih1 dna, Cmpk2 dna, Zfp583 dna, Cbr2 dna, Oas3 dna, Mx2 dna, Gpr85 dna, Ifi27l2a dna, Bank1 dna, Olfr1230 dna, Oasl2 dna, Il27 dna, Stard6 dna, Ddx60 dna, Ddhd1 dna, Nusap1 dna, Nt5c3 dna, Rtp4 dna, Mrto4 dna, Cenpw dna, Htr2a dna, Siglec1 dna, Fbxo39 dna, Rad51 dna, Usp18 dna, Cdkn2c dna, Rdh14 dna, Plk1 dna, Ddx58 dna, Gm5129 dna, Dhx58 dna). chromatin immunoprecipitation assay, macrophage, bone marrow, PMID 22982991